Possible Homo sapiens genes, matched automatically to the figure's text: EGF, CAV1, EGFR, PTEN

Caption: Schematic illustration of molecular pathway initiated by P4 signaling in BPBC cells. MB468 cells usually maintain the activities of PI3K/Akt at high levels because these cells contain a mutant pten gene and over expressed epidermal growth factor receptor (EGFR). Activation of PI3K/Akt pathway is a vital signal for cell survival and epithelial to mesenchymal transition (EMT). It is assumed that the binding of progesterone (P4) to membrane progesterone receptor (mPR) α in the caveolar membrane of the cells inhibits EMT-relevant events either directly through Caveolar (Cav) 1 activation or through a cross interaction with EGFR and trans-activation of Cav-1 which subsequently inactivate PI3K/Akt pathway. Inactivation of PI3K/Akt pathway subsequently inhibits the nuclear translocation of snail and then modulates expression of other EMT-relevant proteins.
Paper: Progesterone reverses the mesenchymal phenotypes of basal phenotype breast cancer cells via a membrane progesterone receptor mediated pathway. Lian Zuo, et al. Breast Cancer Res. 2010;12(3):R34-R34. PMC2917029, F8
Pathway figure: Molecular pathway initiated by P4 signaling in BPBC cells
